# Chymotrypsin-like elastase family member 3B (gene CELA3B, UniProt P08861, HMDBP13387); also called Elastase IIIB, Elastase-3B, Protease E

Organism: Homo sapiens
EC: 3.4.21.70
Specific function: Efficient protease with alanine specificity but only little elastolytic activity.
Domains: Trypsin (PF00089)

## Pathways
Pancreatic secretion (map04972); Protein digestion and absorption (map04974)

## Associated metabolites
Elastin

## Gene Ontology
Biological process: proteolysis
Cellular component: extracellular space
Molecular function: serine-type endopeptidase activity; peptidase activity

## References
PMID 14702039, PMID 15489334, PMID 16710414, PMID 10620133, PMID 2826474, PMID 3477287, PMID 2675835, PMID 3178837, PMID 2737288